Curated chemical-gene interactions, Comparative Toxicogenomics Database
Organism: Homo sapiens

The compound results in decreased expression of protein:
- CCL2, CCL3, CCL4, CCL5, CXCL8, VEGFA (PMID 20116850)

The compound results in decreased activity of protein:
- ACHE (PMID 33400519)
- KCNN1 (PMID 10696100)

The compound results in decreased expression of protein modified form:
- IL6R (PMID 20116850)

The compound results in increased expression of protein:
- TP53 (PMID 21548882)

Interactions in context:
- the compound inhibits the reaction [SLC22A2 protein results in increased uptake of 4-(4-dimethylaminostyryl)-1-methylpyridinium] (PMID 21599003)

Compound: Dequalinium (MeSH D003868)
